Organism: Homo sapiens

Complexes listed under this subunit:
1. [this subunit] x4 [PDB; PDB:2v7c, PDB:2v0v]

Subunit: NR1D2